Gbp5: innate immunity interactions
Curated in InnateDB. Organism: Mus musculus.

- Gbp5 interacts with Atg4b (physical association; Gbp5 dna). anti tag coimmunoprecipitation, epithelial cell, cervical cancer cell line, PMID 21551061
- Gbp5 interacts with Irf1 (physical association; Gbp5 dna). affinity chromatography technology, macrophage, ascites, PMID 12537697
- Gbp5 interacts with Irf2 (physical association; Gbp5 dna). affinity chromatography technology, macrophage, ascites, PMID 12537697
- Gbp5 interacts with Irf8 (physical association; Gbp5 dna). affinity chromatography technology, macrophage, ascites, PMID 12537697
- Gbp5 interacts with Nfkb1 (transcriptional regulation; Gbp5 dna). electrophoretic mobility supershift assay, monocyte, ascites, PMID 21343618; electrophoretic mobility shift assay, PMID 21343618
- Gbp5 interacts with SQSTM1 (physical association; Gbp5 dna). anti tag coimmunoprecipitation, epithelial cell, embryonic kidney cell line, PMID 21551061
- Gbp5 interacts with Stat1 (physical association; Gbp5 dna). chromatin immunoprecipitation assay, fibroblast, embryonic fibroblast cell line, PMID 24413774
- Gbp5 interacts with Stat4 (transcriptional regulation; Gbp5 dna). chromatin immunoprecipitation array, CD4-positive helper T cell, PMID 19710469
- Gbp5 physically associates with Gbp5 (physical association). anti tag coimmunoprecipitation, epithelial cell, embryonic kidney cell line, PMID 21551061
- Stat3 physically interacts with Gbp5 (physical interaction; Gbp5 dna). chromatin immunoprecipitation assays, fibroblast, embryonic fibroblast cell line, PMID 18065416